Regulon: FapR regulon
Species: Bacillus licheniformis DSM 13
Database: RegPrecise 3
Biological process: Fatty acid biosynthesis
Effector: Malonyl-CoA
Regulator family: FapR
Regulator locus tag: BLi01809
Regulog: FapR - Bacillales
Regulator type: Transcription factor
Regulation mode: repressor
Size: 13 genes in 6 operons
Method: comparative genomics reconstruction; positions are relative to the first gene's start codon

Regulated operons:
- plsC. Site: TTTTTAGTACCAGGTA at -82 (score 4.7). Genes: plsC (BLi01022): 1-acyl-sn-glycerol-3-phosphate acyltransferase (EC 2.3.1.51).
- fabHB. Site: ATTTTAGTACCAGATA at -58 (score 4.4). Genes: fabHB (BLi01097): 3-oxoacyl-[acyl-carrier-protein] synthase III (EC 2.3.1.41).
- fabHA-fabF. Site: GGATTAGTACCAGATA at -72 (score 4.3). Genes: fabHA (BLi01221): 3-oxoacyl-[acyl-carrier-protein] synthase, KASIII (EC 2.3.1.41); fabF (BLi01222): 3-oxoacyl-[acyl-carrier-protein] synthase, KASII (EC 2.3.1.41).
- fapR-plsX-fabD-fabG-acpA. Site: CTATTAGTACCTAGTC at -43 (score 4.6). Genes: fapR (BLi01809): Transcriptional regulator of fatty acid biosynthesis; plsX (BLi01810): Fatty acid/phospholipid synthesis protein; fabD (BLi01811): Malonyl CoA-acyl carrier protein transacylase (EC 2.3.1.39); fabG (BLi01812): 3-oxoacyl-[acyl-carrier protein] reductase (EC 1.1.1.100); acpA (BLi01813): Acyl carrier protein.
- fabI. Site: GATCAGGTACTAATAA at -46 (score 4.4). Genes: fabI (BLi01266): Enoyl-[acyl-carrier-protein] reductase [NADH] (EC 1.3.1.9).
- accB-accC-yqhY. Site: CTTTTAGTACTAACTG at -55 (score 4.1). Genes: accB (BLi02606): Biotin carboxyl carrier protein of acetyl-CoA carboxylase; accC (BLi02605): Biotin carboxylase of acetyl-CoA carboxylase (EC 6.3.4.14); yqhY (BLi02604): Hypothetical protein.
